# Triamcinolone (JP19/USP/INN)
KEGG drug D00385
Also called: Aristocort (TN); Kenacort (TN)

[Properties]
- Formula: C21H27FO6
- Exact mass: 394.1792
- Mol weight: 394.43

[Efficacy]
- Antiasthmatic, Anti-inflammatory, Antirheumatic, Glucocorticoid receptor agonist

[Targets]
- NR3C1 (GR)

[Pathways of the targets]
- Neuroactive ligand-receptor interaction (hsa04080)

[Class]
- Anti-inflammatory
- DG01955  Corticosteroid
- DG02068  Glucocorticoid
- Dermatological agent
- DG03243  Atopic dermatitis agent

[Classification]
- Anatomical Therapeutic Chemical (ATC) classification > A ALIMENTARY TRACT AND METABOLISM > A01 STOMATOLOGICAL PREPARATIONS > A01A STOMATOLOGICAL PREPARATIONS > A01AC Corticosteroids for local oral treatment > A01AC01 Triamcinolone
- Anatomical Therapeutic Chemical (ATC) classification > C CARDIOVASCULAR SYSTEM > C05 VASOPROTECTIVES > C05A AGENTS FOR TREATMENT OF HEMORRHOIDS AND ANAL FISSURES FOR TOPICAL USE > C05AA Corticosteroids > C05AA12 Triamcinolone
- Anatomical Therapeutic Chemical (ATC) classification > D DERMATOLOGICALS > D07 CORTICOSTEROIDS, DERMATOLOGICAL PREPARATIONS > D07A CORTICOSTEROIDS, PLAIN > D07AB Corticosteroids, moderately potent (group II) > D07AB09 Triamcinolone
- Anatomical Therapeutic Chemical (ATC) classification > D DERMATOLOGICALS > D07 CORTICOSTEROIDS, DERMATOLOGICAL PREPARATIONS > D07X CORTICOSTEROIDS, OTHER COMBINATIONS > D07XB Corticosteroids, moderately potent, other combinations > D07XB02 Triamcinolone
- Anatomical Therapeutic Chemical (ATC) classification > H SYSTEMIC HORMONAL PREPARATIONS, EXCL. SEX HORMONES AND INSULINS > H02 CORTICOSTEROIDS FOR SYSTEMIC USE > H02A CORTICOSTEROIDS FOR SYSTEMIC USE, PLAIN > H02AB Glucocorticoids > H02AB08 Triamcinolone
- Anatomical Therapeutic Chemical (ATC) classification > R RESPIRATORY SYSTEM > R01 NASAL PREPARATIONS > R01A DECONGESTANTS AND OTHER NASAL PREPARATIONS FOR TOPICAL USE > R01AD Corticosteroids > R01AD11 Triamcinolone
- Anatomical Therapeutic Chemical (ATC) classification > R RESPIRATORY SYSTEM > R03 DRUGS FOR OBSTRUCTIVE AIRWAY DISEASES > R03B OTHER DRUGS FOR OBSTRUCTIVE AIRWAY DISEASES, INHALANTS > R03BA Glucocorticoids > R03BA06 Triamcinolone
- Anatomical Therapeutic Chemical (ATC) classification > S SENSORY ORGANS > S01 OPHTHALMOLOGICALS > S01B ANTIINFLAMMATORY AGENTS > S01BA Corticosteroids, plain > S01BA05 Triamcinolone
- USP drug classification > Dermatological Agents > Dermatitis and Pruitus Agents > Glucocorticoids, Medium Potency > Triamcinolone
- USP drug classification > Dermatological Agents > Dermatitis and Pruitus Agents > Glucocorticoids, High Potency > Triamcinolone
- USP drug classification > Hormonal Agents, Stimulant/Replacement/Modifying (Adrenal) > Triamcinolone
- USP drug classification > Respiratory Tract/Pulmonary Agents > Anti-inflammatories, Inhaled Corticosteroids > Triamcinolone
- Therapeutic category of drugs in Japan > 2  Agents affecting individual organs > 24  Hormones > 245  Adrenal hormone preparations > 2454  Fluorinated adrenocorticotropic hormones
- Drug groups > Anti-inflammatory > DG01955  Corticosteroid > DG02068  Glucocorticoid > DG00010  Triamcinolone
- Drug groups > Dermatological agent > DG03243  Atopic dermatitis agent
- Drug classes > Anti-inflammatory > DG01955  Corticosteroid
- Drug classes > Dermatological agent > DG03243  Atopic dermatitis agent
- Target-based classification of drugs > Nuclear receptors > Estrogen like receptors > 3-Ketosteroid receptor > NR3C1 (GR)
- Drugs listed in the Japanese Pharmacopoeia > Chemicals

[Comment]
- Therapeutic category: 2454
- ATC code: A01AC01 C05AA12 D07AB09 D07XB02 H02AB08 R01AD11 R03BA06 S01BA05
- Chemical structure group: DG00010
- Product (DG00010): D00385<JP> D00983<JP/US>

[Cross-references]
- CAS: 124-94-7
- PubChem: 7847451
- ChEBI: 9667
- LigandBox: D00385
- J-GLOBAL: J2.508I
